Ortholog: transcription factor S
KEGG ortholog K03057
Symbol: tfs

Functional classification
* KEGG Orthology (KO) > Brite Hierarchies > Protein families: genetic information processing > Transcription machinery
* Transcription machinery > Prokaryotic type > Archaeal type > Basal transcription factors > TFS
* RNA polymerases [br01611.html] > RNA polymerases in prokaryotes and eukaryotes

Cross-references
* COG: COG1594

References
* Hausner W et al. Transcription factor S, a cleavage induction factor of the archaeal RNA polymerase. J Biol Chem 275:12393-9 (2000) doi:10.1074/jbc.275.17.12393
* Brochier C et al. Archaeal phylogeny based on proteins of the transcription and translation machineries: tackling the Methanopyrus kandleri paradox. Genome Biol 5:R17 (2004) doi:10.1186/gb-2004-5-3-r17
